Automatic matches of the figure's words to Homo sapiens gene names (unchecked): GRB2, HRAS, KRAS, MTOR
Automatic matches of the figure's words to Mus musculus gene names (unchecked): Grb2, Hras, Kras, Nras, ras, Pik3ca, Mtor, gp, ac, fd

Caption: PZM diseases linked to the RTK pathway. Shown are the RTK and G protein‐coupled receptors (GPCR) and the actors of their downstream signaling cascade involving the RAS/MAPK/Erk pathways, as well as the interaction between these pathways. Activation of GPCR and RTK leads to a cascade of intracellular signals involving many different genes that finally regulate important cellular processes such as cell growth, differentiation, migration, and many more. Genes affected by postzygotic mosaic mutations causing disease (magenta border), the associated syndromes (magenta), and the specific genes affected (green) are also shown.
Paper: Pathogenic postzygotic mosaicism in the tyrosine receptor kinase pathway: potential unidentified human disease hidden away in a few cells. Irene Tiemann‐Boege, et al. FEBS J. 2021 May;288(10):3108-3119. PMC8247027, F1
Pathway figure: Pathogenic postzygotic mosaicism in the tyrosine receptor kinase pathway: potential unidentified human disease hidden away in a few cells
